Relations of Homo sapiens MYH2 in Comparative Toxicogenomics Database, through Pathway Commons
Pathway Commons computed the links between genes from records about chemicals. Many just mean that two genes share a chemical or a treatment in the cited papers.

MYH2 has its state changed by CXCL8 [PMID 25435355, 28238931]; HSPA1A [PMID 25435355, 31730894].
MYH2 is affected by 2,2',4,4'-Tetrabromodiphenyl ether [PMID 31675489]; 2,4,6-tribromophenol [PMID 31675489]; 2,4-dibromophenyl 2,4,6-tribromophenyl ether [PMID 31675489]; 3,3',5,5'-tetrabromobisphenol A [PMID 31675489]; CGP 52608 [PMID 28238834]; ML-7 [PMID 16030252]; Y-27632 [PMID 16030252]; benzo[a]pyrene [PMID 25435355, 27901495]; bisphenol A [PMID 31675489, 37567409]; blebbistatin [PMID 16030252]; decabromodiphenyl ether [PMID 31675489]; ethylparaben [PMID 37690743]; methylarsonous acid [PMID 24625837]; phenobarbital [PMID 19084549]; silicon dioxide [PMID 25895662]; sodium arsenite [PMID 33939924]; trichostatin A [PMID 24935251].
MYH2 is in a complex with CAPRIN1; RORA.